MNXR160300: Phosphatidate phosphatase (18:0/20:5(5Z,8Z,11Z,14Z,17Z))

Reaction: 1,2-Diacyl-sn-glycerol(18:0/20:5(5Z,8Z,11Z,14Z,17Z)) (MNXM1091539) + phosphate (MNXM9) = 1-octadecanoyl-2-5,8,11,14,17-eicosapentaenoyl-sn-glycerol-3-phosphate (MNXM1093551) + H2O (WATER)
Not balanced or not checked.
Compounds:
- 1,2-Diacyl-sn-glycerol(18:0/20:5(5Z,8Z,11Z,14Z,17Z)) (MNXM1091539; biggM:12dgr180205n3)
- phosphate (MNXM9; chebi:43474), HO4P, charge -2, SMILES [H]OP(=O)([O-])[O-]
- 1-octadecanoyl-2-5,8,11,14,17-eicosapentaenoyl-sn-glycerol-3-phosphate (MNXM1093551; biggM:pa180205n3)
- H2O (WATER; mnx:WATER), H2O, charge 0, SMILES [H]O[H]

The same reaction in each source database:
- BiGG PAPA_STC_EPA_c (Phosphatidate phosphatase (18:0/20:5(5Z,8Z,11Z,14Z,17Z))): Phosphate + 1,2-Diacyl-sn-glycerol(18:0/20:5(5Z,8Z,11Z,14Z,17Z)) = H2O H2O + 1-octadecanoyl-2-5,8,11,14,17-eicosapentaenoyl-sn-glycerol-3-phosphate
